ACLY
Type: protein
Organism: Homo sapiens
Identifier: P53396
Protein name: ATP-citrate synthase

Curated causal relations that act on it:
BCKDK (Branched-chain alpha-ketoacid dehydrogenase kinase) up-regulates the activity of ACLY by phosphorylation.
  Evidence (PMID 35070754; Homo sapiens): BCKDK can activate ACLY and promote the cleavage of citric acid into acetyl-CoA, and oxaloacetate. BCKDK can phosphorylate BCKDHA and ATP citrate lyase (ACLY), exerting opposing effects on both.

GSK3B (Glycogen synthase kinase-3 beta) up-regulates the activity of ACLY by phosphorylation at Ser451 (STSTPAPsRTASFSE), Thr447 (NASGSTStPAPSRTA).
  Evidence (PMID 10653665): Thr 446 and Ser 450, which are phosphorylated by glycogen synthase kinase-3 (GSK-3)
  Evidence (PMID 10653665): Thr 446 and Ser 450, which are phosphorylated by glycogen synthase kinase-3 (GSK-3). Phosphorylation resulted in a 6-fold increase in V(max) and the conversion of citrate dependence from sigmoidal, displaying negative cooperativity, to hyperbolic.

LYN (Tyrosine-protein kinase Lyn) up-regulates the activity of ACLY by phosphorylation at Tyr682 (SRTTDGVyEGVAIGG), Tyr227 (KVDATADyICKVKWG), Tyr252 (EAYPEEAyIADLDAK).
  Evidence (PMID 32420483; Homo sapiens, HEK-293 cell; done): We demonstrate the binding of PIP2 to the CoA-binding domain of ACLY and identify the six tyrosine residues of ACLY that are phosphorylated by Lyn. Three of them (Y682, Y252, Y227) can be also phosphorylated by Src and they are located in catalytic, citrate binding and ATP binding domains, respectively. PI3K and Lyn inhibitors reduce the ACLY enzyme activity, ACLY-mediated Acetyl-CoA synthesis, phospholipid synthesis, histone acetylation and cell growth. Thus, PIP2/PIP3 binding and Src tyrosine kinases-mediated stimulation of ACLY links oncogenic pathways to Acetyl-CoA-dependent pro-growth and survival metabolic pathways in cancer cells.
  Evidence (PMID 32420483; Homo sapiens): ACLY is phosphorylated on tyrosine residues by Lyn in AML. These findings show that SFK dependent pathway, Lyn in AML cells, induces the ACLY activity in protein tyrosine kinase dependent manner.

MTOR (Serine/threonine-protein kinase mTOR) up-regulates the activity of ACLY by phosphorylation at Ser455 (PAPSRTAsFSESRAD).
  Evidence (PMID 27015560; in vitro): Biochemical studies indicated that mTOR directly and specifically phosphorylated ACL on Ser 455 in vitro.

PRKACA (cAMP-dependent protein kinase catalytic subunit alpha) up-regulates the activity of ACLY by phosphorylation at Ser455 (PAPSRTAsFSESRAD).
  Evidence (PMID 10653665; in vitro): Phosphorylation of Recombinant Human ATP:Citrate Lyase by cAMP-Dependent Protein Kinase Abolishes Homotropic Allosteric Regulation of the Enzyme by Citrate and Increases the Enzyme Activity. Ser 454, which is phosphorylated by the catalytic subunit of cAMP-dependent protein kinase (PKA)

SRC (Proto-oncogene tyrosine-protein kinase Src) up-regulates the activity of ACLY by phosphorylation at Tyr252 (EAYPEEAyIADLDAK), Tyr682 (SRTTDGVyEGVAIGG), Tyr227 (KVDATADyICKVKWG), Tyr1006 (PATPLLDyALEVEKI).
  Evidence (PMID 32420483; Homo sapiens, HEK-293 cell; done): We demonstrate the binding of PIP2 to the CoA-binding domain of ACLY and identify the six tyrosine residues of ACLY that are phosphorylated by Lyn. Three of them (Y682, Y252, Y227) can be also phosphorylated by Src and they are located in catalytic, citrate binding and ATP binding domains, respectively. PI3K and Lyn inhibitors reduce the ACLY enzyme activity, ACLY-mediated Acetyl-CoA synthesis, phospholipid synthesis, histone acetylation and cell growth. Thus, PIP2/PIP3 binding and Src tyrosine kinases-mediated stimulation of ACLY links oncogenic pathways to Acetyl-CoA-dependent pro-growth and survival metabolic pathways in cancer cells.

SREBF1 (Sterol regulatory element-binding protein 1) increases the expression of ACLY by transcriptional regulation (indirect).
  Evidence (PMID 11994399; Homo sapiens): SREBP-1c–responsive genes include those for ATP citrate lyase (which produces acetyl-CoA) and acetyl-CoA carboxylase and fatty acid synthase (which together produce palmitate [C16:0]).

Cullin 3-RBX1-Skp1 (complex: RBX1, SKP1, CUL3) destabilizes ACLY by binding.
  Evidence (PMID 27664236; Homo sapiens, NCI-H1299 cell): Here, we found that CUL3 interacts with ACLY through its adaptor protein, KLHL25 (Kelch-like family member 25), to ubiquitinate and degrade ACLY in cells.

KLHL25 (Kelch-like protein 25) destabilizes ACLY by binding.
  Evidence (PMID 27664236; Homo sapiens, NCI-H1299 cell): Here, we found that CUL3 interacts with ACLY through its adaptor protein, KLHL25 (Kelch-like family member 25), to ubiquitinate and degrade ACLY in cells.

AKT (protein family: AKT1, AKT2, AKT3) acts, with unknown effect, on ACLY by phosphorylation at Ser455 (PAPSRTAsFSESRAD).
  Evidence (PMID 12107176; Rattus norvegicus, adipocyte): Taken together, these results demonstrate that serine 454 of ATP-citrate lyase is a novel and major in vivo substrate for protein kinase B.

AKT1 (RAC-alpha serine/threonine-protein kinase) acts, with unknown effect, on ACLY by phosphorylation at Ser455 (PAPSRTAsFSESRAD).
  Evidence (PMID 12107176; Rattus norvegicus, adipocyte): Taken together, these results demonstrate that serine 454 of ATP-citrate lyase is a novel and major in vivo substrate for protein kinase B.

AKT2 (RAC-beta serine/threonine-protein kinase) acts, with unknown effect, on ACLY by phosphorylation at Ser455 (PAPSRTAsFSESRAD).
  Evidence (PMID 12107176; Rattus norvegicus, adipocyte): Taken together, these results demonstrate that serine 454 of ATP-citrate lyase is a novel and major in vivo substrate for protein kinase B.